2,6-dibromophenol
Homo sapiens, Comparative Toxicogenomics Database, MeSH C038964

2,6-dibromophenol results in decreased expression of mRNA:
- CYP11B2, CYP17A1, CYP21A2, HSD17B1, HSD17B4, STAR (PMID 17447562)

2,6-dibromophenol results in increased expression of mRNA:
- HSD3B2 (PMID 17447562)
